citrulline biosynthesis

Organism: Mus musculus
Source: MouseCyc (gene list; steps from MetaCyc)

Identifier: CITRULBIO-PWY
Pathway class: L-citrulline Biosynthesis
Part of: superpathway of L-citrulline metabolism
Linked pathways: L-proline -> L-proline biosynthesis I (from L-glutamate); L-glutamine -> L-glutamine biosynthesis I
Expected taxonomic range: Mammalia
References: PMID 16082501, 10329997, 4083357, 7325229

Summary (from the reference record of this pathway):
General Background

L-citrulline is a non-standard amino acid that is not normally incorporated into proteins during protein synthesis. The name citrulline was coined in 1930 from Citrullus, the Latin name of the watermelon, from which it was first isolated. Free citrulline is formed mainly by catabolism of amino acids in the small intestine, as an intermediate in the conversion of ammonia to urea in the urea cycle, and as a by-product during the production of nitric oxide (see L-citrulline-nitric oxide cycle). In addition, citrulline is also formed by modification of arginine residues in proteins (see protein citrullination).

About This Pathway

Most of the citrulline circulating in the blood of mammals comes from glutamine conversion in enterocytes, the intetsinal absorptive cells found in the mucosa of the small intestine. Several other amino acids can also act as citrulline precursors, including glutamate, proline, and arginine. In rats, 28% of these metabolized amino acids are converted into citrulline. Two glutamate molecules are required for the synthesis of each citrulline molecule, only one of which can be substituted by another amino acid.

The citrulline that is formed in the intestinal mucosa enters the blood stream, and reaches the kidneys, where it is converted into arginine (see superpathway of L-citrulline metabolism). In adults, this citrulline to arginine conversion provides the body's full arginine requirements [PMID 16082501]. About 83% of the citrulline released from the intestine is metabolized by the kidneys [PMID 7325229], and the rest is used for nitric acid production within other tissues.

In newborn mammals, which have a much larger need for arginine, proline is the main source of citrulline synthesis in the gut [PMID 10329997]. In addition, in new borns conversion of citrulline to arginine is not limited to the kidneys, and occurs in the intestinal mucosa as well.

Inhibition of intestinal citrulline synthesis causes severe growth retardation [PMID 4083357].

Reactions in order:
1. L-glutamine + H2O => L-glutamate + ammonia + H+ (EC 3.5.1.38, 3.5.1.2; GLUTAMIN-RXN)
2. L-glutamate + ATP => γ-L-glutamyl 5-phosphate + ADP (EC 2.7.2.11; GLUTKIN-RXN)
3. γ-L-glutamyl 5-phosphate + NADPH + H+ => L-glutamate 5-semialdehyde + phosphate + NADP+ (EC 1.2.1.41; GLUTSEMIALDEHYDROG-RXN)
4. an electron-transfer quinone + L-proline [in] => an electron-transfer quinol + H+ [in] + (S)-1-pyrroline-5-carboxylate [in] (EC 1.5.5.2; RXN-14903; location: inner membrane (sensu Gram-negative Bacteria))
5. H+ + H2O + (S)-1-pyrroline-5-carboxylate <=> L-glutamate 5-semialdehyde (SPONTPRO-RXN; spontaneous)
6. L-glutamate + L-glutamate 5-semialdehyde => L-ornithine + 2-oxoglutarate (EC 2.6.1.13; ORNITHINE-GLU-AMINOTRANSFERASE-RXN)
   follows step 3
7. H2O + L-arginine => urea + L-ornithine (EC 3.5.3.1; ARGINASE-RXN)
8. L-ornithine + carbamoyl phosphate <=> H+ + L-citrulline + phosphate (EC 2.1.3.3; ORNCARBAMTRANSFER-RXN)
   follows step 6

Genes (9): Gls2, Gls, Arg1, Arg2, Oat, Otc, Aldh18a1, Prodh2, Prodh
